Pathway figure: Periosteal microenvironment on P-SSCs
Paper: Identification and function of periosteal skeletal stem cells in skeletal development, homeostasis, and disease. Fan Shi, et al. J Orthop Translat. 2025 Mar;51(NA). PMC11952802, F4
Automatic matches of the figure's words to Homo sapiens gene names (unchecked): RUNX2, NGF, SFRP4, POSTN, CD200

Caption: Regulation of periosteal microenvironment on P-SSCs. (A) Damage to the periosteal vasculature results in oxygen deprivation, which promotes the expression of Runx2 in P-SSCs. (B) Sensory nerves secrete NGF, activating TrkA and facilitating ossification by PSSCs. (C) Mg2⁺ stimulates sensory nerves to secrete CGRP, which activates CREB1, promoting the expression of Runx2/Osx and ossification by PSSCs. (D) Trap+ periosteal macrophages secrete factors that interact with PDGFRβ in P-SSCs, activating the Pi3K–Akt–CREB pathway and enhancing ossification. (E) Overexpression of Hox11 does not enhance the proliferative capacity of P-SSCs; however, it converts CD200−CD105+ periosteal progenitor cells into P-SSCs, thereby increasing their population. (F) SFRP4 promotes ossification by PSSCs through antagonism of the Wnt signaling pathway or local inhibition of the Ror2-JNK signal. (Created with BioRender.com.) CGRP, calcitonin gene-related peptide; CREB1, cAMP responsive element binding protein 1; Hox11, homology box 11; NGF, nerve growth factor; Osx, osterix; PDGFRβ, platelet-derived growth factor receptor β; P-SSCs, periosteal skeletal stem cells; Runx2, runt-related transcription factor 2; TrkA, tropomyosin-related kinase A.; SFRP4, secreted frizzled receptor protein 4
